Organism: Escherichia coli K-12

Components:
sgcA (Putative phosphotransferase IIA component SgcA, UniProt P39363)
sgcC (Putative permease IIC component, UniProt P39365)
sgcB (Putative phosphotransferase enzyme IIB component SgcB, UniProt P58035)

Ligands: D-glucitol (CHEBI:17924)
EC: 2.7.1
Evidence: biological system reconstruction evidence based on inference from background scientific knowledge used in manual assertion (ECO:0005547)

Complex: sgcABC sugar permease enzyme II complex
Complex Portal accession: CPX-5990
Also called: D-sorbitol PTS permease complex; D-glucitol permease complex; PTS system D-sorbitol-specific EII complex; Gut complex; srlABC complex

Involved in the transport of sugars across the cell membrane as part of the phosphoenolpyruvate:sugar phosphotransferase system (PTS). A phosphoryl group is transferred from hpr (P0AA04) to sgc (IIA), from sgcB to srlE (IIB) and finally from sgcB onto the incoming sugar bound to membrane-embedded sgcC (IIC).

Properties: The bacterial phosphoenolpyruvate:sugar phosphotransferase system (PTS) couples a phosphorylation cascade to active sugar translocation across the membrane. The first two steps of the PTS involve autophosphorylation of enzyme I (EI, P08839) by phosphoenolpyruvate and subsequent phosphoryl transfer to a histidine phosphocarrier protein (hpr). The phosphoryl group is transferred from HPr to a sugar-specific permease complex. The EII complexes usually consist of three proteins or protein domains, IIA, IIB and IIC, The IIA and IIB proteins are cytoplasmic phosphoryl carrier proteins or protein domains while the membrane-embedded IIC proteins/domains catalyze sugar phosphorylation concomitantly with sugar uptake into the cytoplasm. The mannose family is the only PTS family whose members possess a IID protein, and its IIC and IID subunits have evolved in parallel and are unstable when expressed separately.2 The mannose family is also the only member among the PTS families in which the IIB constituent is phosphorylated on a histidine residue rather than a cysteine residue.

Gene Ontology: sorbitol transport (GO:0015795); transmembrane transporter complex (GO:1902495); phosphoenolpyruvate-dependent sugar phosphotransferase system (GO:0009401); carbohydrate transmembrane transporter activity (GO:0015144); carbohydrate transport (GO:0008643)